CMP-3-deoxy-D-manno-octulosonate biosynthesis in Burkholderia thailandensis (strain ATCC 700388 / DSM 13276 / CCUG 48851 / CIP 106301 / E264)

Class: Nucleotide-sugar biosynthesis

Sub-pathway: CMP-3-deoxy-D-manno-octulosonate from 3-deoxy-D-manno-octulosonate and CTP
Step 1 of 1: 3-deoxy-manno-octulosonate cytidylyltransferase, gene kdsB (BTH_I0740), UniProt Q2T0K3, EC 2.7.7.38
  3-deoxy-alpha-D-manno-oct-2-ulosonate + CTP = CMP-3-deoxy-beta-D-manno-octulosonate + diphosphate [RHEA:23448]
  Location: Cytoplasm
  Function: Activates KDO (a required 8-carbon sugar) for incorporation into bacterial lipopolysaccharide in Gram-negative bacteria.
  Evidence for the pathway: by sequence model
